MNXR95798: Alpha-methylacyl-CoA racemase (reductase)

Reaction: 2 (25R)-3alpha,7alpha-dihydroxy-5beta-cholestan-26-oyl-CoA + O2 = 2 (24E)-3alpha,7alpha-dihydroxy-5beta-cholest-24-en-26-oyl-CoA + 2 H2O
Mass and charge balanced.
Compounds:
- (25R)-3alpha,7alpha-dihydroxy-5beta-cholestan-26-oyl-CoA (MNXM1104095; chebi:58752), C48H76N7O19P3S, charge -4, SMILES C[C@H](CCC[C@@H](C)[C@H]1CC[C@H]2[C@@H]3[C@H](O)C[C@@H]4C[C@H](O)CC[C@]4(C)[C@H]3CC[C@]12C)C(=O)SCCNC(=O)CCNC(=O)[C@H](O)C(C)(C)COP(=O)([O-])OP(=O)([O-])OC[C@H]1O[C@@H](N2C=NC3=C2N=CN=C3N)[C@H](O)[C@@H]1OP(=O)([O-])[O-]
- O2 (MNXM735438; chebi:15379), O2, charge 0, SMILES O=O
- (24E)-3alpha,7alpha-dihydroxy-5beta-cholest-24-en-26-oyl-CoA (MNXM1104117; chebi:87700), C48H74N7O19P3S, charge -4, SMILES C/C(=C\CC[C@@H](C)[C@H]1CC[C@H]2[C@@H]3[C@H](O)C[C@@H]4C[C@H](O)CC[C@]4(C)[C@H]3CC[C@]12C)C(=O)SCCNC(=O)CCNC(=O)[C@H](O)C(C)(C)COP(=O)([O-])OP(=O)([O-])OC[C@H]1O[C@@H](N2C=NC3=C2N=CN=C3N)[C@H](O)[C@@H]1OP(=O)([O-])[O-]
- H2O (WATER; mnx:WATER), H2O, charge 0, SMILES [H]O[H]

The same reaction in each source database:
- BiGG AMACR2p (Alpha-methylacyl-CoA racemase (reductase)): H2O H2O + 3alpha,7alpha-Dihydroxy-5beta-cholest-24-enoyl-CoA = 0.5 O2 O2 + 3alpha,7alpha-Dihydroxy-5beta-cholestanoyl-CoA
- BiGG AMACR2r (Alpha-methylacyl-CoA racemase (reductase)): H2O H2O + 3alpha,7alpha-Dihydroxy-5beta-cholest-24-enoyl-CoA = 0.5 O2 O2 + 3alpha,7alpha-Dihydroxy-5beta-cholestanoyl-CoA
